dihydroneopterin aldolase
EC 4.1.2.25
Class: Lyases > Carbon-carbon lyases > Aldehyde-lyases
Systematic name: 7,8-dihydroneopterin glycolaldehyde-lyase [6-(hydroxymethyl)-7,8-dihydropterin-forming]
Also called: 7,8-dihydroneopterin aldolase; 2-amino-4-hydroxy-6-(D-erythro-1,2,3-trihydroxypropyl)-7,8-dihydropteridine glycolaldehyde-lyase; 2-amino-4-hydroxy-6-(D-erythro-1,2,3-trihydroxypropyl)-7,8-dihydropteridine glycolaldehyde-lyase (2-amino-4-hydroxy-6-hydroxymethyl-7,8-dihydropteridine-forming); DHNA; mptD (gene name); folB (gene name)

## Reaction
7,8-dihydroneopterin = 6-(hydroxymethyl)-7,8-dihydropterin + glycolaldehyde

## Reactions in KEGG
7,8-Dihydroneopterin <=> Glycolaldehyde + 6-(Hydroxymethyl)-7,8-dihydropterin (R03504)

## Substrates
7,8-dihydroneopterin

## Products
6-(hydroxymethyl)-7,8-dihydropterin; glycolaldehyde

## Pathways
Folate biosynthesis (map00790)
Metabolic pathways (map01100)

## Comment
The enzyme participates in folate (in bacteria, plants and fungi) and methanopterin (in archaea) biosynthesis. The enzymes from the bacterium Escherichia coli and the plant Arabidopsis thaliana also catalyse the epimerisation of the 2' hydroxy-group (EC 5.1.99.8, 7,8-dihydroneopterin epimerase) [2,3]. The enzyme from the bacterium Mycobacterium tuberculosis is trifunctional and also catalyses EC 5.1.99.8 and EC 1.13.11.81, 7,8-dihydroneopterin oxygenase [6]. The enzyme from the yeast Saccharomyces cerevisiae also catalyses the two subsequent steps in the folate biosynthesis pathway - EC 2.7.6.3, 2-amino-4-hydroxy-6-(hydroxymethyl)dihydropteridine diphosphokinase, and EC 2.5.1.15, dihydropteroate synthase [4].

## Orthologs
dihydroneopterin aldolase / 2-amino-4-hydroxy-6-hydroxymethyldihydropteridine diphosphokinase / dihydropteroate synthase (FOL1, K13939): budding yeast FOL1
dihydroneopterin aldolase (mptD, K09739)
7,8-dihydroneopterin aldolase/epimerase/oxygenase (folB, K01633): Arabidopsis FOLB1, FOLB3, FOLB2; E. coli folB
dihydroneopterin aldolase / 2-amino-4-hydroxy-6-hydroxymethyldihydropteridine diphosphokinase (sulD, K13940)

## History
EC 4.1.2.25 created 1972, modified 2015

## References
Mathis JB and Brown GM. The biosynthesis of folic acid. XI. Purification and properties of dihydroneopterin aldolase. J Biol Chem 245:3015-25 (1970) PMID:4912541
Haussmann C et al. Biosynthesis of pteridines in Escherichia coli. Structural and mechanistic similarity of dihydroneopterin-triphosphate epimerase and dihydroneopterin aldolase. J Biol Chem 273:17418-24 (1998) PMID:9651328
Goyer A et al. Folate biosynthesis in higher plants. cDNA cloning, heterologous expression, and characterization of dihydroneopterin aldolases. Plant Physiol 135:103-11 (2004) PMID:15107504
Guldener U et al. Characterization of the Saccharomyces cerevisiae Fol1 protein: starvation for C1 carrier induces pseudohyphal growth. Mol Biol Cell 15:3811-28 (2004) PMID:15169867
Czekster CM and Blanchard JS. One substrate, five products: reactions catalyzed by the dihydroneopterin aldolase from Mycobacterium tuberculosis. J Am Chem Soc 134:19758-71 (2012) PMID:23150985
Wang Y et al. Biochemical characterization of a dihydroneopterin aldolase used for methanopterin biosynthesis in methanogens. J Bacteriol 196:3191-8 (2014) PMID:24982305
Blaszczyk J et al. Crystallographic and molecular dynamics simulation analysis of Escherichia coli dihydroneopterin aldolase. Cell Biosci 4:52 (2014) PMID:25264482
